Organism: Homo sapiens
Source: TRRUST v2
Content: regulatory links found by sentence-based text mining and checked by hand

Activated targets (2):
- CR2 (complement C3d receptor 2): PMID 11739509
- CDKN1A (cyclin dependent kinase inhibitor 1A): PMID 15856770, 23684607, 19125693

Repressed targets (5):
- BBC3 (BCL2 binding component 3): PMID 23684607
- CDK6 (cyclin dependent kinase 6): PMID 21788410
- EXO1 (exonuclease 1): PMID 19698732
- POU5F1 (POU class 5 homeobox 1): PMID 21725619
- CDH1 (cadherin 1): PMID 20053763

Targets reported both ways (1):
- MYC (MYC proto-oncogene, bHLH transcription factor): PMID 22384858, 21788410

Targets, direction not stated (6):
- CD4 (CD4 molecule): PMID 17486074
- AICDA (activation induced cytidine deaminase): PMID 18203819
- BTS1: PMID 9030974
- IL5RA (interleukin 5 receptor subunit alpha): PMID 19231596
- INS (insulin): PMID 10567574, 9665477
- RAG1 (recombination activating 1): PMID 21655267

Transcription factor: TCF3 (transcription factor 3)
